Pathway: chorismate biosynthesis
Organism: Bacillus thuringiensis subsp. konkukian (strain 97-27)

Class: Metabolic intermediate biosynthesis

Sub-pathway: chorismate from D-erythrose 4-phosphate and phosphoenolpyruvate
Step 2 of 7: 3-dehydroquinate synthase, gene aroB (BT9727_1399), UniProt Q6HL38, EC 4.2.3.4
  7-phospho-2-dehydro-3-deoxy-D-arabino-heptonate = 3-dehydroquinate + phosphate [RHEA:21968]
  Cofactors: Co(2+), Zn(2+), NAD(+)
  Location: Cytoplasm
  Function: Catalyzes the conversion of 3-deoxy-D-arabino-heptulosonate 7-phosphate (DAHP) to dehydroquinate (DHQ).
  Evidence for the pathway: by sequence model
Step 3 of 7: 3-dehydroquinate dehydratase, gene aroQ (BT9727_3941), UniProt Q6HDW6, EC 4.2.1.10
  3-dehydroquinate = 3-dehydroshikimate + H2O [RHEA:21096]
  Function: Catalyzes a trans-dehydration via an enolate intermediate.
  Evidence for the pathway: by sequence model
Step 4 of 7: Shikimate dehydrogenase (NADP(+)), gene aroE (BT9727_4070), UniProt Q6HDI8, EC 1.1.1.25
  shikimate + NADP(+) = 3-dehydroshikimate + NADPH + H(+) [RHEA:17737]
  Evidence for the pathway: by sequence model
Step 6 of 7: 3-phosphoshikimate 1-carboxyvinyltransferase, gene aroA (BT9727_2694), UniProt Q6HHF8, EC 2.5.1.19
  3-phosphoshikimate + phosphoenolpyruvate => 5-O-(1-carboxyvinyl)-3-phosphoshikimate + phosphate [RHEA:21256]
  Location: Cytoplasm
  Evidence for the pathway: by sequence model
Step 7 of 7: Chorismate synthase 1, gene aroC1 (BT9727_1398), UniProt Q6HL39, EC 4.2.3.5
  5-O-(1-carboxyvinyl)-3-phosphoshikimate = chorismate + phosphate [RHEA:21020]
  Cofactors: FMNH2
  Evidence for the pathway: by sequence model
Step 7 of 7: Chorismate synthase 2, gene aroC2 (BT9727_2697), UniProt Q6HHF5, EC 4.2.3.5
  5-O-(1-carboxyvinyl)-3-phosphoshikimate = chorismate + phosphate [RHEA:21020]
  Cofactors: FMNH2
  Function: Catalyzes the anti-1,4-elimination of the C-3 phosphate and the C-6 proR hydrogen from 5-enolpyruvylshikimate-3-phosphate (EPSP) to yield chorismate, which is the branch point compound that serves as the starting substrate for the three terminal pathways of aromatic amino acid biosynthesis. This reaction introduces a second double bond into the aromatic ring system.
  Evidence for the pathway: by sequence model
